Regulon: LiuR regulon
Species: Silicibacter pomeroyi DSS-3
Database: RegPrecise 3
Biological process: Branched-chain amino acid degradation
Regulator family: MerR
Regulator locus tag: SPO2914
Regulog: LiuR - Rhodobacterales
Regulator type: Transcription factor
Regulation mode: repressor
Size: 7 genes in 1 operons
Method: comparative genomics reconstruction; positions are relative to the first gene's start codon

Regulated operons:
Operon liuR-acdH-SPO2916-PF04828-acdA-SPO2919-acdB
  Site: GCTTACGTCAACGTCAAG at -87 (score 6.3)
  liuR (SPO2914): Predicted transcriptional regulator LiuR of leucine degradation pathway, MerR family
  acdH (SPO2915): Acyl-CoA dehydrogenase (EC 1.3.99.3)
  SPO2916: hypothetical protein
  PF04828 (SPO2917): Glutathione S-transferase, unnamed subgroup (EC 2.5.1.18)
  acdA (SPO2918): 3-ketoacyl-CoA thiolase (EC 2.3.1.16) @ Acetyl-CoA acetyltransferase (EC 2.3.1.9)
  SPO2919: hypothetical protein
  acdB (SPO2920): Enoyl-CoA hydratase [isoleucine degradation] (EC 4.2.1.17) / 3-hydroxyacyl-CoA dehydrogenase (EC 1.1.1.35) / 3-hydroxybutyryl-CoA epimerase (EC 5.1.2.3)
